Reaction: H(+) + 1,2-distearoylphosphatidylethanolamine + H2O = ethanolamine + 3-(Phosphonooxy)-1,2-propanediyl dioctadecanoate
Mass and charge balanced.
Compounds:
- H(+) (MNXM1; mnx:PROTON), H, charge 1, SMILES [H+]
- 1,2-distearoylphosphatidylethanolamine (MNXM733922; chebi:47764), C41H82NO8P, charge 0, SMILES CCCCCCCCCCCCCCCCCC(=O)OCC(COP(=O)(O)OCCN)OC(=O)CCCCCCCCCCCCCCCCC
- H2O (WATER; mnx:WATER), H2O, charge 0, SMILES [H]O[H]
- ethanolamine (MNXM218; chebi:57603), C2H8NO, charge 1, SMILES [NH3+]CCO
- 3-(Phosphonooxy)-1,2-propanediyl dioctadecanoate (MNXM737489; chebi:176709), C39H77O8P, charge 0, SMILES CCCCCCCCCCCCCCCCCC(=O)OCC(COP(=O)(O)O)OC(=O)CCCCCCCCCCCCCCCCC

The same reaction in each source database:
- BiGG: Ethanolamine + H+ + 1,2-dioctadecanoyl-sn-glycerol 3-phosphate = H2O H2O + Phosphatidylethanolamine (dioctadecanoyl, n-C18:0)

Names: Phospholipase D (18:0/18:0) (phosphatidylethanolamine)

Source identifiers: BiGG PLDPE_STC_STC_c
MetaNetX MNXR162266
